Curated chemical-gene interactions, Comparative Toxicogenomics Database
Organism: Homo sapiens

The compound results in increased expression of mRNA:
- CYP3A4 (PMID 17293382)

Interactions in context:
- the compound inhibits the reaction [[6-fluorotestosterone co-treated with Norgestrel] binds to and results in increased activity of AR protein] (PMID 33049310)
- the compound binds to and results in increased activity of ESR1 protein (PMID 33049310)
- the compound binds to and results in increased activity of NR1I2 protein (PMID 33049310)
- the compound binds to and results in increased activity of PPARG protein (PMID 33049310)

Compound: dithiopyr (MeSH C071869)
